Kinetic measurements of one enzymatic reaction
Homo sapiens: non-specific serine/threonine protein kinase (EC 2.7.11.1).
  - forward direction; rate law Michaelis-Menten; recombinant; pH 7.5, 30 °C; concentration(unknown compound) 3.333e-09 M s^-1, concentration(ATP) 0.0001 M, Km(Arg-Pro-Arg-Thr-Ser-Ser-Ala) 0.00025 M, Vmax 4.417e-06 mol s^-1 g^-1

Reaction: ATP + Arg-Pro-Arg-Thr-Ser-Ser-Ala <-> ADP + Arg-Pro-Arg-Thr-Ser-Ser-phosphate-Ala (SABIO-RK)